Globoside NeuGc-GalGb4Cer
=========================

SwissLipids class SLM:000758314.
Synonyms: alpha-NeuGc-(2->3)-beta-D-Gal-(1->3)-beta-D-GalNAc-(1->3)-alpha-D-Gal-(1->4)-beta-D-Gal-(1->4)-beta-D-Glc-(1<->1')-ceramide
Parent class: Globoside
Formula: C47H76N3O37R2
SMILES: [C@H]([C@@H](*)O)(NC(=O)*)CO[C@@H]1O[C@@H]([C@@H](O[C@@H]2O[C@@H]([C@H](O[C@@H]3[C@@H]([C@@H](O[C@H]4[C@@H]([C@H]([C@@H](O)[C@H](O4)CO)O[C@@H]5O[C@@H]([C@H](O)[C@@H]([C@H]5O)O[C@]6(O[C@]([C@@H]([C@H](C6)O)NC(CO)=O)([C@@H]([C@H](O)CO)O)[H])C([O-])=O)CO)NC(C)=O)[C@H]([C@H](O3)CO)O)O)[C@@H]([C@H]2O)O)CO)[C@@H]([C@H]1O)O)CO
ChEBI: CHEBI:141169
Subclasses: Globoside NeuGc-GalGb4Cer (d18:0); Globoside NeuGc-GalGb4Cer (d18:1(4E)); Globoside NeuGc-GalGb4Cer (t18:0)